Nek2 (MGI:MGI:109359)
GO-CAM causal activity model. Organism: Mus musculus.

Annotated activities:
- Nek2 acts causally upstream of or within mitotic sister chromatid segregation (occurs in 1-cell stage embryo; occurs in early embryonic cell (metazoa)) [PMID 15479717]
- Nek2 acts causally upstream of or within chromosome segregation (occurs in blastoderm cell) [PMID 19117032]
- Nek2 acts causally upstream of or within mitotic spindle assembly (occurs in blastoderm cell) [PMID 19117032]
- Nek2 acts causally upstream of or within blastocyst development [PMID 19117032]
- Nek2 acts causally upstream of or within protein phosphorylation [PMID 14697346]
- Nek2 acts causally upstream of or within negative regulation of DNA binding [PMID 14668482]
- Nek2 has protein binding; input Hmga2 [PMID 14668482]
- Nek2 has protein binding; input Necab3 [PMID 14697346]
- Nek2 has protein kinase activity; input Necab3 [PMID 14697346]
- Nek2 has protein kinase activity; input Hmga2 [PMID 14668482]
Other statements:
- Nek2 (located in condensed nuclear chromosome (part of early embryonic cell (metazoa); part of 1-cell stage embryo)) [PMID 15479717]
- Nek2 (located in midbody (part of early embryonic cell (metazoa); part of 1-cell stage embryo)) [PMID 15479717]
- Nek2 (located in spindle pole (part of early embryonic cell (metazoa); part of 1-cell stage embryo)) [PMID 15479717]